Biosynthesis of thanamycin in Pseudomonas sp. SHC52

Organism: Pseudomonas sp. SHC52 (NCBI taxon 984195)
Biosynthetic class: NRPS, Type I (thioesterases AED90003.1)
Locus: HQ888764.1. Evidence linking the locus to the compound: Knock-out studies
Annotation: completeness partial, quality questionable.

Compounds
thanamycin: C60H91ClN10O22, 1338.5998 Da; SMILES CCCCCCCCCCCCC(C(CC(=O)NC1COC(=O)C(NC(=O)C(NC(=O)/C(=C\C)/NC(=O)C(CC(=O)C(NC(=O)C(NC(=O)C(NC(=O)C(NC1=O)(CCCN)O)CC(=O)O)CCO)CC2=C3C=CNC3=CC=C2)C(C)O)C(C(=O)O)O)C(CCl)O)O)O; bioactivity: antifungal; database ids pubchem:132528124

Genes, in cluster order
AED89996.1 (294 aa, - strand): hypothetical protein. predicted role: transport
AED89997.1 (105 aa, - strand): HlyD family secretion protein
AED89998.1 (264 aa, + strand): AraC family transcriptional regulator. predicted role: regulatory
AED89999.1 (203 aa, - strand): putative aspartyl b-hydroxylase
AED90000.1 (456 aa, - strand): putative MFS transporter. predicted role: transport
AED90001.1 (334 aa, - strand): putative transcription factor
AED90002.1 (5374 aa, + strand): non-ribosomal peptide synthetase ThaA. predicted role: biosynthetic; domain order Condensation_Starter - AMP-binding - PCP - Condensation_LCL - AMP-binding - PCP - Condensation_Dual - AMP-binding - PCP - Condensation_LCL - AMP-binding - PCP - Condensation_Dual - AMP-binding - PCP
AED90003.1 (4525 aa, + strand): non-ribosomal peptide synthetase ThaB. predicted role: biosynthetic; domain order Condensation_LCL - Condensation_LCL - AMP-binding - PCP - Condensation_LCL - AMP-binding - PCP - Condensation_Dual - AMP-binding - PCP - Condensation_LCL - PCP - Thioesterase
AED90004.1 (614 aa, + strand): non-ribosomal peptide synthetase ThaC1. predicted role: biosynthetic; domain order AMP-binding - PCP
AED90005.1 (311 aa, + strand): non-ribosomal peptide synthetase ThaC2. predicted role: biosynthetic, additional; domains PhyH
AED90006.1 (403 aa, + strand): non-ribosomal peptide synthetase ThaD. predicted role: biosynthetic, additional; domains PF00561

Assembly line
Module 1 on AED90002.1 (NRPS type1): condensation - adenylation selecting serine [Sequence-based prediction]
Module 2 on AED90002.1 (NRPS type1): condensation - adenylation selecting ornithine [Sequence-based prediction]
Module 3 on AED90002.1 (NRPS type1): condensation - adenylation selecting aspartic acid [Sequence-based prediction]
Module 4 on AED90002.1 (NRPS type1): condensation - adenylation selecting homoserine [Structure-based inference [doi:10.1073/pnas.1203689109, doi:10.1038/ncomms9421]]
Module 5 on AED90002.1 (NRPS type1): condensation - adenylation selecting histidine [Structure-based inference [doi:10.1073/pnas.1203689109, doi:10.1038/ncomms9421]]
Module 7 on AED90003.1 (NRPS type1): condensation - adenylation selecting threonine [Structure-based inference]
Module 8 on AED90003.1 (NRPS type1): condensation - adenylation selecting aspartic acid, 3-hydroxyaspartic acid [Structure-based inference]
Module 9 on AED90003.1 (NRPS type1): condensation - adenylation selecting 4-chlorothreonine, threonine [Structure-based inference]
Module 10 on AED90004.1 (NRPS type1): adenylation selecting threonine [Sequence-based prediction]. inactive

References: PMID 21551032, PMID 22586093, PMID 22121884, doi:10.1073/pnas.1203689109, doi:10.1038/ncomms9421